# secreted peptidase
Organism: Homo sapiens
Source: OmniPath, functional category of intercellular communication

Members (113):
ADAM15, ADAMTS1, ADAMTS10, ADAMTS12, ADAMTS13, ADAMTS14, ADAMTS15, ADAMTS16, ADAMTS17, ADAMTS18, ADAMTS19, ADAMTS2, ADAMTS20, ADAMTS3, ADAMTS4, ADAMTS5, ADAMTS6, ADAMTS7, ADAMTS8, ADAMTS9, ADAMTSL1, ADAMTSL2, ADAMTSL3, ADAMTSL4, ADAMTSL5, AEBP1, AZU1, CFD, CMA1, CPA1, CPA2, CPA4, CPA5, CPA6, CPB1, CPB2, CPE, CPN1, CPN2, CPQ, CPXM1, CPXM2, CPZ, CTSD, CTSG, CTSK, CTSL, CTSS, ELANE, ENDOU
GZMA, GZMB, GZMH, GZMK, GZMM, HPSE, HPSE2, HTRA1, IDE, KLK11, KLK4, KLK6, KLK7, KLK8, MASP1, MMP1, MMP10, MMP11, MMP12, MMP13, MMP16, MMP17, MMP19, MMP2, MMP20, MMP21, MMP25, MMP26, MMP27, MMP28, MMP3, MMP7, MMP8, MMP9, PAPLN, PEPD, PRSS1, PRSS12, PRSS2, PRSS22, PRSS23, PRSS27, PRSS29P, PRSS3, PRSS33, PRSS35, PRSS36, PRSS37, PRSS38, PRSS45P
PRSS46P, PRSS47P, PRSS48, PRSS53, PRSS54, PRSS56, PRSS57, PRSS58, PRSS8, PRTN3, RNPEP, SCPEP1, THSD4